Pathway figure: Isolation and biosynthesis of daturamycins from Streptomyces sp. KIB-H1544
Paper: Isolation and biosynthesis of daturamycins from Streptomyces sp. KIB-H1544. Yin Chen, et al. Beilstein J Org Chem. 2022;18:1009-1016. PMC9379647, F3

Caption: (A) The biosynthetic gene cluster of daturamycins. (B) Proposed biosynthetic pathway of daturamycins.
